Pathway figure: Work model of miR399d in tomato Pi absorption with or without AMS
Paper: Overexpression of miR399d impairs arbuscular mycorrhizal symbiosis in tomato. Zhen Zeng, et al. Plant Biotechnol J. 2025 Oct;23(10). PMC12483946, F8

Caption: A work model of miR399d in tomato Pi absorption with or without AMS. Under high‐Pi conditions, AMS is vigorously suppressed. Plants are dependent primarily on the direct Pi uptake pathway to obtain Pi from the environment. To maintain an optimal Pi uptake, the expression of miR399 is suppressed, which leads to increased accumulation of PHO2 protein and degradation of PT1 Pi transporter involved in the direct Pi uptake pathway (yellow cells within the left panel). This is crucial for plants to avoid phosphorus toxicity caused by the uptake of excessive phosphorus. Under low‐Pi conditions without the presence of the AMF in the environment, Pi deficiency triggers the accumulation of miR399, which, in turn, decreases the abundance of PHO2 transcripts via cleavage. Weakened translation of PHO2 reduces the ubiquitination of PT1 and permits the accumulation of Pi transporters, ultimately increasing Pi acquisition (blue cells within the upper right panel). When AMF is present under the low‐Pi conditions, the Pi deficiency can induce the establishment of AMS. At the early stage of AMS, plants are still dependent primarily on the direct Pi uptake pathway by activating the expression of miR399. As the symbiosis progresses, the AMS‐mediated indirect phosphate uptake pathway provides most Pi needed by plants, resulting in elevated intracellular phosphate concentration, which subsequently suppresses miR399d expression and the downregulation of the entire direct Pi uptake pathway (blue cells within the lower right panel)
